# EGLN1-EPAS1 complex

Organism: Homo sapiens
Source: CORUM
Cell line: in vitro
Purification: coimmunoprecipitation
Reference: PMID 19208626

A well-established physiological response to hypoxia in humans is the upregulation of the erythropoietin (EPO) gene, which serves as the primary regulator of red blood cell production. Important factors involved in the regulation of EPO include EPAS1, along with its associated cofactors EGLN1 and VHL.

Subunits (2):
- EGLN1 (egl-9 family hypoxia inducible factor 1): Egl nine homolog 1
- EPAS1 (endothelial PAS domain protein 1): Endothelial PAS domain-containing protein 1

Synonyms: PHD2-EPAS1 complex
Functions: response to hypoxia; regulation of DNA-templated transcription; signal transduction
